Candidate Homo sapiens genes, from OCR of the figure and alias matching: CDH1, CTNNB1, CAT, APC, AXIN1, CSNK2A1, GSK3B, CCND1, CD44, AXIN2, MMP7

Caption: A GeneGO pathway map is shown to illustrate the interactions between the selected proteins. The results of LC-MRM screens used to select peptide candidates for quantitative assay development are shown for four selected proteins, β-catenin, c-Src, c-Myc, and the catalytic subunit of PP2A. Each extracted ion chromatogram plot shows peptide signal over time. Using these data, one peptide standard is developed for quantification, but all peptides detected in these screens are monitored in biological experiments. The Roman numerals link to the peptide sequences listed in .
Paper: Quantification of β-Catenin Signaling Components in Colon Cancer Cell Lines, Tissue Sections, and Microdissected Tumor Cells using Reaction Monitoring Mass Spectrometry. Yi Chen, et al. J Proteome Res. ;9(8):4215-4227. PMC2924816, Figure 1
Pathway figure: Quantification of Beta-Catenin Signaling Components in Colon Cancer Cell Lines, Tissue Sections, and Microdissected Tumor Cells using Reaction Monitoring Mass Spectrometry
